D-ribose degradation in Desulforamulus reducens (strain ATCC BAA-1160 / DSM 100696 / MI-1) (Desulfotomaculum reducens)

Class: Carbohydrate metabolism

Sub-pathway: D-ribose 5-phosphate from beta-D-ribopyranose
Step 1 of 2: D-ribose pyranase, gene rbsD (Dred_2525), UniProt A4J7I2, EC 5.4.99.62
  beta-D-ribopyranose = beta-D-ribofuranose [RHEA:25432]
  Location: Cytoplasm
  Evidence for the pathway: by sequence model
